Pathway figure: Proposed model of how Enpp4/S1pr5 controls pronephros patterning
Paper: The enpp4 ectonucleotidase regulates kidney patterning signalling networks in Xenopus embryos. Karine Massé, et al. Commun Biol. 2021;4:1158. PMC8497618, F8
Possible Homo sapiens genes, matched automatically to the figure's text: ENPP4, PAX8, S1PR5, WNT4
Possible Mus musculus genes, matched automatically to the figure's text: Ps, Enpp4, Pax8, S1pr5, Wnt4

Caption: a During normal pronephric development, in the extracellular space, Enpp4 binds to phosphatidylserine close to, or in its catalytic site, which can then either interact with the S1pr5 or produce a novel ligand X, able to bind to this receptor. The activation of S1pr5 leads to the upregulation of lhx1/pax8 pronephric markers in the kidney field either by acting upstream of RA signalling pathway or by acting directly via the ERK or calcium pathways. At later stages, RA is required for tubules morphogenesis and Notch and Wnt pathway are involved in the patterning of the pronephric tubules. The mechanism by which S1pr5 activation directs the expression domains of these genes remains to be confirmed. b Enpp4 and S1pr5 overexpression lead to expanded and ectopic expression domains for both the Notch and RA pathway genes and wnt4. These changes in patterning gene expression domains induce the formation of enlarged pronephric segments and ectopic pronephric tubules.
